Pathway figure: Plant sterol synthesis pathway starting with the conversion of 2,3 oxidosqualene to cycloartenol by oxidosqualene cyclase (OSC)
Paper: Changes in the Plant β-Sitosterol/Stigmasterol Ratio Caused by the Plant Parasitic Nematode Meloidogyne incognita. Alessandro Cabianca, et al. Plants (Basel). 2021 Feb;10(2):292. PMC7913658, Figure 1

Caption: Plant sterol synthesis pathway starting with the conversion of 2,3 oxidosqualene to cycloartenol by oxidosqualene cyclase (OSC). OSC enzymes are classed as cycloartenol synthase (CAS) or lanosterol synthase (LAS) depending on their first cyclic product. The main sterol synthesis pathway in plants is indicated by multiple arrows representing several enzymatic steps with detailed information on β-sitosterol conversion to stigmasterol by a C22-desaturase. The most common end sterols in plants are highlighted in gray. The lanosterol synthesis pathway, well known for animal and fungi is indicated by dotted lines as lanosterol synthesis has been reported in plants, although lanosterol was not detected in this study.
